Equation: alpha-Kdo-(2->4)-alpha-Kdo-(2->6)-lipid IVA (E. coli) + a 1,2-diacyl-sn-glycero-3-phosphoethanolamine = 7-O-[2-aminoethoxy(hydroxy)phosphoryl]-alpha-Kdo-(2->4)-alpha-Kdo-(2->6)-lipid IVA (E. coli) + a 1,2-diacyl-sn-glycerol
Left side:
- alpha-Kdo-(2->4)-alpha-Kdo-(2->6)-lipid IVA (E. coli) [(KDO)2-lipid IVA(6−)]: CHEBI:60365; formula C84H148N2O37P2, charge -6; SMILES CCCCCCCCCCC[C@@H](O)CC(=O)N[C@H]1[C@H](OC[C@H]2O[C@H](OP(=O)([O-])[O-])[C@H](NC(=O)C[C@H](O)CCCCCCCCCCC)[C@@H](OC(=O)C[C@H](O)CCCCCCCCCCC)[C@@H]2O)O[C@H](CO[C@]2(C(=O)[O-])C[C@@H](O[C@]3(C(=O)[O-])C[C@@H](O)[C@@H](O)[C@@H]([C@H](O)CO)O3)[C@@H](O)[C@@H]([C@H](O)CO)O2)[C@@H](OP(=O)([O-])[O-])[C@@H]1OC(=O)C[C@H](O)CCCCCCCCCCC
- a 1,2-diacyl-sn-glycero-3-phosphoethanolamine [1,2-diacyl-sn-glycero-3-phosphoethanolamine zwitterion]: CHEBI:64612; formula C7H12NO8PR2, charge 0; SMILES [1*]C(=O)OC[C@H](COP(=O)([O-])OCC[NH3+])OC([2*])=O
Right side:
- 7-O-[2-aminoethoxy(hydroxy)phosphoryl]-alpha-Kdo-(2->4)-alpha-Kdo-(2->6)-lipid IVA (E. coli) [7-O-[(2-aminoethyl)phosphoryl]-α-Kdo-(2→4)-α-Kdo-(2→6)-lipid IVA(6−)]: CHEBI:87107; formula C86H154N3O40P3, charge -6; SMILES CCCCCCCCCCC[C@@H](O)CC(=O)N[C@H]1[C@H](OC[C@H]2O[C@H](OP(=O)([O-])[O-])[C@H](NC(=O)C[C@H](O)CCCCCCCCCCC)[C@@H](OC(=O)C[C@H](O)CCCCCCCCCCC)[C@@H]2O)O[C@H](CO[C@]2(C(=O)[O-])C[C@@H](O[C@]3(C(=O)[O-])C[C@@H](O)[C@@H](O)[C@@H]([C@@H](CO)OP(=O)([O-])OCC[NH3+])O3)[C@@H](O)[C@@H]([C@H](O)CO)O2)[C@@H](OP(=O)([O-])[O-])[C@@H]1OC(=O)C[C@H](O)CCCCCCCCCCC
- a 1,2-diacyl-sn-glycerol [1,2-diacyl-sn-glycerol]: CHEBI:17815; formula C5H6O5R2, charge 0; SMILES [1*]C(=O)OC[C@H](CO)OC([2*])=O
Reaction SMILES (left to right): CCCCCCCCCCC[C@@H](O)CC(=O)N[C@H]1[C@H](OC[C@H]2O[C@H](OP(=O)([O-])[O-])[C@H](NC(=O)C[C@H](O)CCCCCCCCCCC)[C@@H](OC(=O)C[C@H](O)CCCCCCCCCCC)[C@@H]2O)O[C@H](CO[C@]2(C(=O)[O-])C[C@@H](O[C@]3(C(=O)[O-])C[C@@H](O)[C@@H](O)[C@@H]([C@H](O)CO)O3)[C@@H](O)[C@@H]([C@H](O)CO)O2)[C@@H](OP(=O)([O-])[O-])[C@@H]1OC(=O)C[C@H](O)CCCCCCCCCCC.[1*]C(=O)OC[C@H](COP(=O)([O-])OCC[NH3+])OC([2*])=O>>[H][C@]1([C@@H](CO)OP(=O)([O-])OCC[NH3+])O[C@@](O[C@@H]2C[C@](OC[C@H]3O[C@@H](OC[C@H]4O[C@H](OP(=O)([O-])[O-])[C@H](NC(=O)C[C@H](O)CCCCCCCCCCC)[C@@H](OC(=O)C[C@H](O)CCCCCCCCCCC)[C@@H]4O)[C@H](NC(=O)C[C@H](O)CCCCCCCCCCC)[C@@H](OC(=O)C[C@H](O)CCCCCCCCCCC)[C@@H]3OP(=O)([O-])[O-])(C(=O)[O-])O[C@]([H])([C@H](O)CO)[C@@H]2O)(C(=O)[O-])C[C@@H](O)[C@H]1O.[1*]C(=O)OC[C@H](CO)OC([2*])=O
Status: approved, chemically balanced.

Enzymes curated in Swiss-Prot (2 proteins, 2 organisms):
- Escherichia coli (strain K12): eptB (P37661; experimental; PMID:15795227)
- Salmonella typhimurium (strain LT2 / SGSC1412 / ATCC 700720): eptB (P43666; by similarity)

Literature: PMID:15795227, PMID:23659637, PMID:11042192

Enzyme classification: EC 2.7.8.42, Kdo2-lipid A phosphoethanolamine 7''-transferase
Cross-references: EcoCyc RXN0-4581; MetaCyc RXN0-4581; KEGG R11205
Rhea entry RHEA:46908.
